Pathway figure: Efficacy and Safety of Natural Apigenin Treatment for Alzheimer's Disease: Focus on In vivo Research Advancements
Paper: Efficacy and Safety of Natural Apigenin Treatment for Alzheimer's Disease: Focus on In vivo Research Advancements. Nan Zhang, et al. Curr Neuropharmacol. 2024 Dec 11;23(6). PMC12163474, F14
Candidate Homo sapiens genes, from OCR of the figure and alias matching: APP, BACE1, IL1B, TNF, STAT1, ACHE, BAX, BCL2, CAT, GFAP, SIRT3

Caption: Possible mechanism of AP in the treatment of AD: inhibit BACE1 activity, reduce Aβ aggregation and deposition; inhibit GSK-3β to lower p-tau and reduce NFTs production; reduce glial cell activation, inhibit TLR4/NF-κB signaling pathway and reduce inflammatory factor release; improve mitochondrial dysfunction, activate NRF2 signaling pathway, increase antioxidant enzyme expression, reduce intracellular ROS levels and inhibit oxidative stress; increase Bcl2/Bax, downregulate apoptotic factors such as cytochrome C, Bax, caspase 9 and caspase 3 to exert anti-apoptotic effects; upregulate BDNF and its receptors TRKB and pCREB to restore the neurotrophic pathway ERK/CREB/BDNF; increase SYNI expression, inhibit glutamate release and promote synapse formation; inhibit HDAC activity and restores histone acetylation; inhibits AChE activity and increases cortical Ach levels; inhibits NO production and reduces nitrosylation
